MNXR152686: 5-carboxymethyl-2-hydroxymuconic-semialdehyde:NAD+ oxidoreductase

Reaction: NADH + H(+) + (2Z,4E)-5-hydroxypenta-2,4-diene-1,2,5-tricarboxylic acid = 2-Hydroxy-5-carboxymethylmuconate semialdehyde + NAD(+) + H2O
Mass and charge balanced.
Compounds:
- NADH (MNXM10; chebi:57945), C21H27N7O14P2, charge -2, SMILES NC(=O)C1=CN([C@@H]2O[C@H](COP(=O)([O-])OP(=O)([O-])OC[C@H]3O[C@@H](N4C=NC5=C4N=CN=C5N)[C@H](O)[C@@H]3O)[C@@H](O)[C@H]2O)C=CC1
- H(+) (MNXM1; mnx:PROTON), H, charge 1, SMILES [H+]
- (2Z,4E)-5-hydroxypenta-2,4-diene-1,2,5-tricarboxylic acid (MNXM727083; chebi:2040), C8H8O7, charge 0, SMILES O=C(O)C/C(=C/C=C(/O)C(=O)O)C(=O)O
- 2-Hydroxy-5-carboxymethylmuconate semialdehyde (MNXM1364427; keggC:C04642), C8H8O6, charge 0, SMILES O=C/C(=C\C=C(\O)C(=O)O)CC(=O)O
- NAD(+) (MNXM8; chebi:57540), C21H26N7O14P2, charge -1, SMILES NC(=O)C1=CC=C[N+]([C@@H]2O[C@H](COP(=O)([O-])OP(=O)([O-])OC[C@H]3O[C@@H](N4C=NC5=C4N=CN=C5N)[C@H](O)[C@@H]3O)[C@@H](O)[C@H]2O)=C1
- H2O (WATER; mnx:WATER), H2O, charge 0, SMILES [H]O[H]
EC numbers: 1.1.1.312 (2-hydroxy-4-carboxymuconate semialdehyde hemiacetal dehydrogenase); 1.2.1.60 (5-carboxymethyl-2-hydroxymuconic-semialdehyde dehydrogenase)

The same reaction in each source database:
- KEGG R04418 (5-carboxymethyl-2-hydroxymuconic-semialdehyde:NAD+ oxidoreductase): 2-Hydroxy-5-carboxymethylmuconate semialdehyde + NAD+ + H2O <=> 5-Carboxymethyl-2-hydroxymuconate + NADH + H+
